Relations of Homo sapiens SMAD7 in Comparative Toxicogenomics Database, through Pathway Commons
Gene-to-gene relations here were derived automatically, often by joining two papers through a shared chemical. They need not mean that one gene acts on the other.

SMAD7 has its expression controlled by FST [PMID 23589129]; NFE2L2 [PMID 32097614]; NOG [PMID 27188386]; TGFB1 [PMID 30165855].
SMAD7 has its state changed by FKBP1A [PMID 9215638, 9335507, 9346908, 9463378, 9679059, 9865696 and 11 more].
SMAD7 is affected by 17beta-estradiol [PMID 30165855]; 2,3,7,8-tetrachlorodibenzodioxine [PMID 20106945, 21632981, 33387578]; 3,3',4,4',5-pentachlorobiphenyl [PMID 35618242]; 4,4'-sulfonyldiphenol [PMID 31601247]; 5-aza-2'-deoxycytidine [PMID 19194470]; 7,9-dihydro-1H-purine-2,6,8(3H)-trione [PMID 36850003]; Arsenic [PMID 25304211]; Delta(9)-tetrahydrocannabinol [PMID 29691375]; Licochalcone B [PMID 33647349]; Resveratrol [PMID 18089832, 20637737, 25721869]; Silver [PMID 26014281, 28959546]; Tanshinone I [PMID 32097614]; acrylamide [PMID 32763439]; acteoside [PMID 33522686]; aflatoxin B1 [PMID 28458013, 30157460]; all-trans-retinoic acid [PMID 21934132, 24374174, 33167477]; atrazine [PMID 22378314]; benzo[a]pyrene [PMID 26238291, 27901495]; benzo[e]pyrene [PMID 30157460]; bisphenol A [PMID 29275510, 31601247, 34947998]; calcitriol [PMID 16002434, 23589129]; carbamazepine [PMID 25979313]; cisplatin [PMID 22023808, 27392435, 27594783]; copper(II) sulfate [PMID 19549813]; crocidolite asbestos [PMID 23634900].
SMAD7 is affected by cyclosporin A [PMID 27989131]; dexamethasone [PMID 25047013]; dimethylarsinous acid [PMID 16507463]; dioxygen [PMID 26516004]; dorsomorphin [PMID 27188386]; doxorubicin [PMID 18606404]; endosulfan [PMID 34856488, 36513242]; entinostat [PMID 26272509, 27188386]; ethyl methanesulfonate [PMID 23649840]; formaldehyde [PMID 20655997, 23649840]; fulvestrant [PMID 31601247]; galangin [PMID 25268046]; geraniol [PMID 27683099]; glycyrrhizinic acid [PMID 33522686]; indometacin [PMID 16984733]; iron molecular entity [PMID 28483490]; leflunomide [PMID 28988120]; manganese(II) chloride [PMID 27913844]; methapyrilene [PMID 30157460]; methyl methanesulfonate [PMID 23649840]; naphthoquinone [PMID 23811387]; nickel atom [PMID 23195993]; paracetamol [PMID 22230336, 37179516]; potassium chromate [PMID 22714537]; quercetin [PMID 21632981].
SMAD7 is affected by raloxifene hydrochloride [PMID 14699072]; resorcinol [PMID 22623647]; silicon dioxide [PMID 32097614]; sodium arsenite [PMID 16507463]; succimer [PMID 26378955]; sunitinib [PMID 31533062]; tacrolimus hydrate [PMID 16720724]; tamoxifen [PMID 14699072, 17555576]; tert-butyl hydroperoxide [PMID 15336504]; trichostatin A [PMID 24935251, 26272509, 27188386]; valproic acid [PMID 24383497, 24935251, 25979313, 26272509, 27188386]; vorinostat [PMID 27188386].
SMAD7 is in a complex with ACVR1B [PMID 11057902]; SMURF1 [PMID 11278251].